Relations of Homo sapiens SULT4A1 in Comparative Toxicogenomics Database, through Pathway Commons
Pathway Commons computed the links between genes from records about chemicals. Many just mean that two genes share a chemical or a treatment in the cited papers.

SULT4A1 catalyses a step that follows the step catalysed by DIO1 [PMID 1400883, 7593630, 8126143, 9463486, 10199779, 10512730 and 9 more]; DIO2 [PMID 1400883, 7593630, 8126143, 9463486, 10199779, 10512730 and 6 more]; DIO3 [PMID 1400883, 7593630, 8126143, 9463486, 10199779, 10512730 and 5 more].
SULT4A1 controls consumption of 2-naphthol [PMID 12039030]; 2-naphthylamine [PMID 12039030]; 3,3',5-triiodo-L-thyronine [PMID 12039030]; 4-nitrophenol [PMID 8697101, 9566739, 9852044, 12039030]; Thyroxine [PMID 12039030]; estrone [PMID 12039030].
SULT4A1 is affected by 8-Br-cAMP [PMID 22079614]; Arsenic [PMID 24525453]; CGP 52608 [PMID 28238834]; Resveratrol [PMID 22096581]; aflatoxin B1 [PMID 30157460]; benzo[a]pyrene [PMID 27901495]; ethylbenzene [PMID 33438815]; lead(0) [PMID 28903495]; sunitinib [PMID 31533062]; toluene [PMID 33438815]; trichostatin A [PMID 24935251]; triclosan [PMID 30510588]; xylene [PMID 33438815].
SULT4A1 is in a complex with RORA.